Cyclin D2:Cdk4  (Cyclin D2:Cdk4 complex [cytosol])
Signalling relations curated in SPIKE. Organism: Homo sapiens.

- Complex with members: CCND2, CDK4